Organism: Homo sapiens
Source: CORUM
Cell line: ram seminal vesicles
Purification: x-ray crystallography
Reference: PMID 11318639

Subunits (1):
- PTGS1 (prostaglandin-endoperoxide synthase 1): Prostaglandin G/H synthase 1; 2 copies

Complex: COX1 complex
Two isoforms of prostaglandin endoperoxide H synthases are found in mammals: the constitutively expressed PTGS1 and the inducible PTGS2. Both enzymes are present on the lumenal surfaces of the ER and of the inner and outer membranes of the nuclear envelope.
Synonyms: PTGS1 complex
Functions: prostaglandin biosynthetic process; cytoplasm; membrane lipid metabolic process; nuclear outer membrane-endoplasmic reticulum membrane network
Disease: Inhibition of COX confers relief from inflammatory, pyretic, thrombotic, neurodegenerative and oncological maladies.
Drugs: In a human whole blood assay, it was shown that the nonsteroid anti-inflammatory drugs aspirin, diclofenac, diflunisal, fenoprofen, flufenamic acid, flurbiprofen, ibuprofen, indomethacin, ketoprofen, ketorolac, meclofenamic acid, mefenamic acid, naproxen, aminosalicylic acid (=mesalazine; Olsalazine is a prodrug of mesalazine), piroxicam, sulfasalazine and tolmetin inhibit the activity of the PTGS1 (COX-1) complex (PMID: 10377455). In a study it was shown, that in leucocytes acemetacin inhibits the activity of the PTGS1 complex more potently than in gastric mucosa (PMID: 8144313). In an animal model, it was shown that bromfenac was approximately 32 times more active against PTGS2 complex than PTGS1 complex (PMID: 16846546). In rat adjuvant-induced arthritis (AIA) model, it was shown that felbinac and loxoprofen inhibit the activity of the PTGS1 complex and the PTGS2 complex (PMID: 27241582). In a study with Thai healthy volunteers, it was shown that floctafenine inhibits the activity of the PTGS1 complex and the PTGS2 complex (PMID: 23755755). In the eye, nepafenac is converted to an active metabolite, amfenac, which like nepafenac is a reversible inhibitor of the PTGS1 complex and the PTGS2 complex (PMID: 19897019). In vitro studies on the two isoforms of COX enzyme, performed on human platelets and human synovial fluid cells, demonstrated that oxaprozin inhibits the PTGS1 complex and the PTGS2 complex (PMID: 15324530). After demonstrating that tiaprofenic acid (RMD86) presents in vivo antinociceptive and antipyretic effects, a molecular docking was shown for two enzymes greatly involved in inflammatory processes, the PTGS1 complex and the PTGS2 complex (PMID: 33294672). In a whole blood assay from healthy volunteers, it was shown that bismuth subsalicylate inhibits the activity of the PTGS1 complex and the PTGS2 complex (PMID: 9626023).
